Curated chemical-gene interactions, Comparative Toxicogenomics Database
Organism: Mus musculus

Interactions in context:
- [Dizocilpine Maleate co-treated with the compound] inhibits the reaction [Dieldrin results in increased phosphorylation of MAPK1 protein] (PMID 21278053)
- [Dizocilpine Maleate co-treated with the compound] inhibits the reaction [Dieldrin results in increased phosphorylation of MAPK3 protein] (PMID 21278053)

Effects on cell and tissue processes:
- the compound inhibits the reaction [domoic acid results in increased apoptotic process], in Cells, Cultured, Cerebellum, Neurons (PMID 17804861)
- the compound affects the reaction [2,2',4,4'-tetrabromodiphenyl ether results in increased cell death], in Cerebellum, Neurons, Cells, Cultured (PMID 26640238)
- the compound inhibits the reaction [2,2',4,4'-tetrabromodiphenyl ether affects cellular calcium ion homeostasis], in Cerebellum, Neurons, Cells, Cultured (PMID 26640238)
- the compound inhibits the reaction [tetrathiomolybdate affects entrainment of circadian clock], in Brain, Neurons (PMID 24161278)
- the compound inhibits the reaction [2,2',4,4'-tetrabromodiphenyl ether results in increased lipid catabolic process], in Cerebellum, Neurons, Cells, Cultured (PMID 26640238)
- the compound inhibits the reaction [domoic acid results in increased positive regulation of neuron death], in Mesencephalon, Dopaminergic Neurons, Cells, Cultured (PMID 30017864)
- the compound inhibits the reaction [2,2',4,4'-tetrabromodiphenyl ether results in increased reactive oxygen species biosynthetic process], in Cerebellum, Neurons, Cells, Cultured (PMID 26640238)

Compound: 2,3-dioxo-6-nitro-7-sulfamoylbenzo(f)quinoxaline (MeSH C062865)
